Organism: Homo sapiens
Source: CORUM
Cell line: HeLa S3 cells
Purification: anti bait coimmunoprecipitation; cosedimentation through density gradient
Reference: PMID 21084279

Subunits (3):
- NPM1 (nucleophosmin 1): Nucleophosmin
- BRCA2 (BRCA2 DNA repair associated): Breast cancer type 2 susceptibility protein
- ROCK2 (Rho associated coiled-coil containing protein kinase 2): Rho-associated protein kinase 2

Complex: BRCA2-NPM1-ROCK2 complex
The complex consisting of BRCA2, NPM, and ROCK2 maintains the numerical integrity of centrosomes and accurate cell division. Dysfunction of this regulation might be involved in the tumorigenesis of breast cancer.
Functions: centrosome; regulation of centrosome duplication
